3-O-Mycarosylerythronolide B (cpd04034) in ModelSEED biochemistry

formula C28H50O10, charge 0, mass 546.0; SMILES CC[C@H]1OC(=O)[C@H](C)[C@@H](O[C@H]2C[C@@](C)(O)[C@@H](O)[C@H](C)O2)[C@H](C)[C@@H](O)[C@](C)(O)C[C@@H](C)C(=O)[C@H](C)[C@@H](O)[C@H]1C; InChIKey WWWXDCNRNMZGEN-UPOWUTDQSA-N

Synonyms: (3R,4S,5R,6R,7R,9R,11R,12S,13R,14R)-4-(2,6-dideoxy-3-C-methyl-alpha-L-ribo-hexopyranosyloxy)-14-ethyl-6,7,12-trihydroxy-3,5,7,9,11,13-hexamethyloxacyclotetradecane-2,10-dione; 3-O-alpha-L-mycarosylerythronolide B; 3-O-alpha-Mycarosylerythronolide B; 3-alpha-L-Mycarosylerythronolide B; 3-alpha-mycarosylerythronolide B; 4-(4,5-Dihydroxy-4,6-dimethyl-tetrahydro-pyran-2-yloxy)-14-ethyl-6,7,12-trihydroxy-3,5,7,9,11,13-hexamethyl-oxacyclotetradecane-2,10-dione; 4-(4,5-dihydroxy-4,6-dimethyl-tetrahydro-pyran-2-yloxy)-14-ethyl-6,7,12-trihydroxy-3,5,7,9,11,13-hexamethyl-oxacyclotetradecane-2,10-dione; Antibiotic A-31438

KEGG C06630; MetaCyc CPD-13837; ChEBI 28343

Formed in:
- H2O [inside] + ATP [inside] + 3-O-Mycarosylerythronolide B [inside] => ADP [inside] + Phosphate [inside] + H+ [inside] + 3-O-Mycarosylerythronolide B [outside] (rxn18776, EC 3.6.3.44)
Consumed in:
- H+ + dTDP + 3-O-Mycarosylerythronolide B <=> dTDP-beta-L-mycarose + Erythronolide B (rxn03819, EC 2.4.1.-, 2.4.1.328)
- 3-O-Mycarosylerythronolide B + dTDP-alpha-D-desosamine <=> H+ + dTDP + Erythromycin D (rxn03820, EC 2.4.1.278)